Alkbh6 (MGI:MGI:2142037)
Organism: Mus musculus
Type: Gene Ontology causal activity model

Annotated activities:
- Alkbh6 has no recorded biological process [no data found: GO_REF:0000015]
- Alkbh6 has not 2-oxoglutarate-dependent dioxygenase activity [direct assay: PMID 16174769]